# PCDH8
Organism: Homo sapiens
Identifier: O95206
Protein name: Protocadherin-8

Regulation collected from pathway and interaction resources:
1. Binding partners, no direction known: UBQLN4 [HPRD, SPIKE; PMID 16713569]

Intercellular roles and location: adhesion, cell adhesion, cell surface, plasma membrane, plasma membrane transmembrane, transmembrane, transmembrane predicted